ZNF25: pathway-derived functional interactions
Reactome functional interaction network. Organism: Homo sapiens.

- ZNF25 is acted on by [expression control] CTCF, YY1.